Pathway figure: Autocrine STAT3 activation in HPV positive cervical cancer through a virus-driven Rac1—NFKB—IL-6 signalling axis
Paper: Autocrine STAT3 activation in HPV positive cervical cancer through a virus-driven Rac1—NFκB—IL-6 signalling axis. Ethan L. Morgan, et al. PLoS Pathog. 2019 Jun;15(6):e1007835. PMC6608985, F15
Automatic matches of the figure's words to Homo sapiens gene names (unchecked): RAC1, IL6R, STAT3

Caption: Schematic diagram of E6 mediated activation of STAT3 signalling in HPV+ cervical cancer cells. Through an undetermined mechanism E6 activates a pathway containing the Rac1 GTPase and its substrate AKT resulting in NFκB phosphorylation and IL-6 transcription. IL-6 functions in an autocrine and paracrine manner to induce STAT3 phosphorylation and nuclear translocation. Active STAT3 drives a gene expression programme required for cervical cancer cell proliferation and survival.
